Enzyme class EC 1.1.-.-: Oxidoreductases > Acting on the CH-OH group of donors

Members:

- EC 1.1.1.-: With NAD(+) or NADP(+) as acceptor
- EC 1.1.2.-: With a cytochrome as acceptor
- EC 1.1.3.-: With oxygen as acceptor
- EC 1.1.4.-: With a disulfide as acceptor
- EC 1.1.5.-: With a quinone or similar compound as acceptor
- EC 1.1.7.-: With an iron-sulfur protein as acceptor
- EC 1.1.9.-: With a copper protein as acceptor
- EC 1.1.98.-: With other, known, acceptors
- EC 1.1.99.-: With other acceptors
